Reaction: D-Fructose 6-phosphate + Glycolaldehyde <-> D-Glyceraldehyde 3-phosphate + D-Xylulose (SABIO-RK)
MetaNetX Reaction: MNXR129774

Escherichia coli: transketolase (EC 2.2.1.1).
  Glycolaldehyde + D-Fructose 6-phosphate => D-Xylulose + D-Glyceraldehyde 3-phosphate; rate law Michaelis-Menten; recombinant; pH 8.5, 30 °C; Km(Glycolaldehyde) 0.014 M, Vmax 0.001 katal g^-1
Escherichia coli: transketolase (EC 2.2.1.1), tktA (P27302). Source: Transketolase A of Escherichia coli K12. Purification and properties of the enzyme from recombinant strains (PMID 7607225).
  D-Fructose 6-phosphate + Glycolaldehyde => D-Xylulose + D-Glyceraldehyde 3-phosphate; rate law Michaelis-Menten; recombinant; pH 8.5, 30 °C; Vmax 0.001033 katal g^-1, Km(D-Fructose 6-phosphate) 0.0011 M